Atropine
Mus musculus, Comparative Toxicogenomics Database, MeSH D001285

Interactions in context:
- [1-(4-hydroxyiminomethylpyridinium)-3-(carbamoylpyridinium) propane dibromide co-treated with Atropine] inhibits the reaction [Sarin results in decreased activity of ACHE protein] (PMID 31794810)
- [[1-(4-hydroxyiminomethylpyridinium)-3-(carbamoylpyridinium) propane dibromide co-treated with cucurbit(7)uril] co-treated with Atropine] inhibits the reaction [Sarin results in decreased activity of ACHE protein] (PMID 31794810)
- Atropine inhibits the reaction [Sarin results in decreased activity of ACHE protein] (PMID 31794810)
- Atropine promotes the reaction [Dichlorvos results in increased phosphorylation of ACHE protein] (PMID 10421444)
- Atropine promotes the reaction [haloxon results in increased phosphorylation of ACHE protein] (PMID 10421444)
- Atropine promotes the reaction [Paraoxon results in increased phosphorylation of ACHE protein] (PMID 10421444)
- ADCY5 protein results in increased susceptibility to Atropine (PMID 12869393)
- Atropine inhibits the reaction [Pilocarpine affects the localization of AQP5 protein] (PMID 26208470)
- BDKRB2 affects the susceptibility to [Propranolol co-treated with Atropine] (PMID 10614985)
- [Ketamine co-treated with Atropine] inhibits the reaction [Soman results in increased expression of CCL5 mRNA] (PMID 22245128)
- [Ketamine co-treated with Atropine] inhibits the reaction [Soman results in increased expression of CCL5 protein] (PMID 22245128)
- Atropine binds to and results in decreased activity of CHRM1 protein (PMID 18316702)
- Atropine inhibits the reaction [[Carbachol results in increased activity of CHRM1 protein] which results in increased abundance of Calcium] (PMID 18316702)
- [Ketamine co-treated with Atropine] inhibits the reaction [Soman results in increased expression of CXCL1 mRNA] (PMID 22245128)
- [Ketamine co-treated with Atropine] inhibits the reaction [Soman results in increased expression of CXCL1 protein] (PMID 22245128)
- [Paraoxon co-treated with Atropine co-treated with Obidoxime Chloride] results in decreased expression of F2 mRNA (PMID 30515700)
- [Paraoxon co-treated with Atropine co-treated with Obidoxime Chloride] results in increased activity of F2 protein (PMID 30515700)
- [Paraoxon co-treated with Atropine co-treated with Obidoxime Chloride] results in increased expression of F2R protein (PMID 30515700)
- [Ketamine co-treated with Atropine] inhibits the reaction [Soman results in increased expression of ICAM1 mRNA] (PMID 22245128)
- [Ketamine co-treated with Atropine] inhibits the reaction [Soman results in increased expression of ICAM1 protein] (PMID 22245128)
- [Ketamine co-treated with Atropine] inhibits the reaction [Soman results in increased expression of IL1B mRNA] (PMID 22245128)
- [Ketamine co-treated with Atropine] inhibits the reaction [Soman results in increased expression of IL1B protein] (PMID 22245128)
- [Atropine co-treated with Ketamine] inhibits the reaction [Soman results in increased expression of IL6 mRNA] (PMID 22245128)
- [Atropine co-treated with Ketamine] inhibits the reaction [Soman results in increased expression of IL6 protein] (PMID 22245128)
- [Atropine co-treated with Glucose] binds to PPARA protein (PMID 18812576)
- Atropine inhibits the reaction [Glucose inhibits the reaction [Palmitoyl Coenzyme A analog binds to PPARA protein]] (PMID 18812576)
- [Ketamine co-treated with Atropine] inhibits the reaction [Soman results in increased expression of SOCS3 mRNA] (PMID 22245128)
- SPN protein results in increased susceptibility to Atropine (PMID 18711009)
- [Ketamine co-treated with Atropine] inhibits the reaction [Soman results in increased expression of TNF mRNA] (PMID 22245128)
- [Ketamine co-treated with Atropine] inhibits the reaction [Soman results in increased expression of TNF protein] (PMID 22245128)
- TRPA1 gene mutant form results in decreased susceptibility to Atropine (PMID 29627347)
- [Ketamine co-treated with Atropine] inhibits the reaction [Soman results in increased expression of VCAM1 mRNA] (PMID 22245128)

Effects on cell and tissue processes:
- Atropine affects the reaction [tabun affects behavior] (PMID 33517499)
- [Obidoxime Chloride co-treated with Atropine] affects the reaction [tabun affects behavior] (PMID 33517499)
- Atropine inhibits the reaction [mangiferin results in increased defecation rhythm], in Gastrointestinal Tract (PMID 22783044)
- Atropine affects glutathione metabolic process, in Kidney (PMID 30360616)
- [Atropine affects glutathione metabolic process] which results in increased abundance of Glutathione, in Kidney (PMID 30360616)
- Lycopene promotes the reaction [[Atropine affects glutathione metabolic process] which results in increased abundance of Glutathione], in Kidney (PMID 30360616)
- [1-(4-hydroxyiminomethylpyridinium)-3-(carbamoylpyridinium) propane dibromide co-treated with Atropine] inhibits the reaction [Malathion results in increased membrane lipid catabolic process], in Prefrontal Cortex (PMID 18035420)
- Atropine inhibits the reaction [Acetylcholine results in increased negative regulation of cell population proliferation], in Hippocampus, Cell Line (PMID 32651842)
- [Atropine co-treated with Propranolol] results in increased negative regulation of heart rate, in Heart (PMID 26831068)
- CACNA1D protein affects the reaction [[Atropine co-treated with Propranolol] results in increased negative regulation of heart rate], in Heart (PMID 26831068)
- Atropine results in increased protein lipidation, in Kidney (PMID 30360616)
- Atropine promotes the reaction [Acrolein results in decreased regulation of heart rate], in Heart (PMID 29627347)
- Atropine results in increased regulation of heart rate, in Heart (PMID 12883320)
- Atropine affects response to chemical, in Body Regions (PMID 34147486)
- [Atropine affects response to chemical] which results in decreased susceptibility to Paraoxon, in Body Regions (PMID 34147486)
- Atropine results in increased response to toxic substance, in Heart (PMID 29627347)
- [Atropine results in increased response to toxic substance] which results in increased susceptibility to Acrolein, in Heart (PMID 29627347)
- Atropine inhibits the reaction [Acetylcholine results in increased store-operated calcium entry], in Neural Stem Cells, Cells, Cultured (PMID 24990931)
- Atropine inhibits the reaction [Carbachol results in decreased synaptic transmission, cholinergic], in Auditory Cortex (PMID 11032989)
- Atropine inhibits the reaction [Dinitrofluorobenzene promotes the reaction [Serotonin results in increased vasoconstriction]], in Trachea (PMID 27216000)
- Atropine inhibits the reaction [Serotonin results in increased vasoconstriction], in Trachea (PMID 27216000)
